Text mining of the figure suggests these Homo sapiens genes: APC, CD86, CD80, CD28, EIF4E, FAS

Caption: Molecular mechanisms of immunotherapies in gastric cancer. (A) PD-L1 regulation by cytokines: Tumor cell surface PD-L1 expression is upregulated by T cell-derived cytokines (e.g., IFN-γ, ILs) through SHP-2-mediated signaling. Anti-PD-1 antibodies block this axis by binding PD-1, thereby reducing PD-L1 expression and inhibiting tumor immune evasion. (B) Pharmacologic disruption of PD-L1 function: The agent targets PD-L1 through distinct mechanisms; for example, BMS-202 impairs dimerization, CSN5 inhibits ubiquitination, and tomivosertib suppresses synthesis. Collectively, these actions prevent the engagement of PD-L1/PD-1. (C) CAR-T therapy targeting HER2: CAR-T cells directed against HER2 epitopes effectively suppress gastric cancer progression, although treatment may cause mucositis. (D) CT041 targeting CLDN18.2: CT041 specifically targets the CLDN18.2 antigen, allowing for the selective elimination of tumor cells. (E) CTLA-4 pathway blockade: CTLA-4 on regulatory T cells (Tregs) binds CD80/CD86 on antigen-presenting cells (APCs), initiating endocytosis that depletes costimulatory ligands and inhibits CD28 signaling. Anti-CTLA-4 antibodies (ipilimumab and tremelimumab) block this interaction, suppressing tumor growth despite potential adverse effects such as nausea and vomiting. (F) CIK cells mediate tumor cell apoptosis via multiple mechanisms: the release of cytotoxic molecules such as perforin, granzyme B, CD3 and CD56, and the engagement of Fas ligand on CIK cells with Fas receptors on tumor cells
Paper: Non-coding RNAs in gastric cancer immunotherapy: mechanisms and clinical implications. Haotian Dong, et al. Front Immunol. 2025;16(NA). PMC12602441, F3
Pathway figure: Molecular mechanisms of immunotherapies in gastric cancer
